MNXR149105: reaction in the MetaNetX namespace

Reaction: acetyl-CoA + 2-oxopentanoate = 2-Propylmalate + CoA
Not balanced or not checked.
Compounds:
- acetyl-CoA (MNXM1104266; chebi:57288), C23H34N7O17P3S, charge -4, SMILES CC(=O)SCCNC(=O)CCNC(=O)[C@H](O)C(C)(C)COP(=O)([O-])OP(=O)([O-])OC[C@H]1O[C@@H](N2C=NC3=C2N=CN=C3N)[C@H](O)[C@@H]1OP(=O)([O-])[O-]
- 2-oxopentanoate (MNXM4302; chebi:28644), C5H7O3, charge -1, SMILES CCCC(=O)C(=O)[O-]
- 2-Propylmalate (MNXM1371536; keggC:C05994), C7H12O5, charge 0, SMILES CCC[C@](O)(CC(=O)O)C(=O)O
- CoA (MNXM727276; chebi:57287), C21H32N7O16P3S, charge -4, SMILES CC(C)(COP(=O)([O-])OP(=O)([O-])OC[C@H]1O[C@@H](N2C=NC3=C2N=CN=C3N)[C@H](O)[C@@H]1OP(=O)([O-])[O-])[C@@H](O)C(=O)NCCC(=O)NCCS

The same reaction in each source database:
- ModelSEED rxn06844: CoA + 2-Propylmalate = Acetyl-CoA + 2-Oxovalerate
